# DDX17
Organism: Homo sapiens

Complexes listed under this subunit:
DDX17 x2 [PDB; PDB:6uv0, PDB:6uv1]
RNA helicases DDX5/DDX17: DDX5, DDX17 [SIGNOR, hu.MAP3]
HT_DM_Cluster224: DDX5, ATXN2L, DDX17, ATXN2, AGO3, AGO4, AGO2, AGO1 [Compleat; PMID 22036573]
Drosha complex: DHX15, DDX5, HNRNPH1, HNRNPM, TARDBP, DGCR8, DDX17, DROSHA [Compleat; PMID 17435748]
Pol epsilon: DDX5, POLE, DDX10, DDX53, DDX17, DDX50, DDX43 [Compleat; PMID 2406268, 1923754, 2169349]